Phenylalanine biosynthesis in Levilactobacillus brevis
Subsystem of Ankrah2021 - Genome scale metabolic model of Drosophila gut microbe Lactobacillus brevis (BioModels MODEL2002040005), a genome-scale metabolic model of Levilactobacillus brevis. It holds 3 reactions and 2 genes.

1. Chorismate mutase (CHORM), EC 2.6.1.9
   chorismate -> Prephenate  (cytoplasm)
   Genes: LbDm2_1527

2. Prephenate dehydratase (PPNDH), EC 4.2.1.91, 1.3.1.12, 4.2.1.51
   H+ + Prephenate -> CO2 + H2O + Phenylpyruvate  (cytoplasm)

3. Phenylalanine transaminase (PHETA1), EC 2.6.1.57
   L-Glutamate + Phenylpyruvate <-> 2-Oxoglutarate + L-Phenylalanine  (cytoplasm)
   Genes: LbDm2_0218

Genes: LbDm2_1527, LbDm2_0218